Isopimaradienal (cpd19490) in ModelSEED biochemistry

formula C20H30O, charge 0, mass 286.0; SMILES C=C[C@@]1(C)CC[C@H]2C(=CC[C@@H]3[C@]2(C)CCC[C@@]3(C)C=O)C1; InChIKey NLLZQKHFTCHPED-VYJAJWGXSA-N

Synonyms: (13S)-pimara-7,15-dien-18-al; (1R,4aR,4bS,7S)-7-ethenyl-1,4a,7-trimethyl-3,4,4b,5,6,8,10,10a-octahydro-2H-phenanthrene-1-carbaldehyde; isopimara-7,15-dienal; isopimaral; isopimarinal

KEGG C18222; MetaCyc CPD-8728; ChEBI 52485

Formed in:
- Isopimaradienol => 2 H+ + Isopimaradienal (rxn15978, EC 1.14.13.-)
- isopimara-7,15-diene-diol <=> H2O + Isopimaradienal (rxn24993)
- NADP + 1-eicosanol => NADPH + 11 H+ + Isopimaradienal (rxn36115, EC 1.1.1.71)
- NAD + 1-eicosanol => NADH + 11 H+ + Isopimaradienal (rxn36116, EC 1.1.1.71)
- NADP + Isopimaradienol <=> NADPH + H+ + Isopimaradienal (rxn36294, EC 1.1.1.71)
- NAD + Isopimaradienol <=> NADH + H+ + Isopimaradienal (rxn36295, EC 1.1.1.71)
- NADPH + 2 H+ + (5Z,7E,9E,14Z,17Z)-Eicosapentaenoate => H2O + NADP + Isopimaradienal (rxn36345, EC 1.2.1.5)
- NADH + 2 H+ + (5Z,7E,9E,14Z,17Z)-Eicosapentaenoate => H2O + NAD + Isopimaradienal (rxn36346, EC 1.2.1.5)
- NADPH + 2 H+ + Eicosapentaenoic acid => H2O + NADP + Isopimaradienal (rxn36359, EC 1.2.1.5)
- NADH + 2 H+ + Eicosapentaenoic acid => H2O + NAD + Isopimaradienal (rxn36360, EC 1.2.1.5)
- NADPH + Arachidic acid => H2O + NADP + 8 H+ + Isopimaradienal (rxn36373, EC 1.2.1.5)
- NADH + Arachidic acid => H2O + NAD + 8 H+ + Isopimaradienal (rxn36374, EC 1.2.1.5)
- NADPH + Arachidonate => H2O + NADP + Isopimaradienal (rxn36387, EC 1.2.1.5)
- NADH + Arachidonate => H2O + NAD + Isopimaradienal (rxn36388, EC 1.2.1.5)
- NADPH + Icosenoic acid => H2O + NADP + 6 H+ + Isopimaradienal (rxn36426, EC 1.2.1.5)
- NADH + Icosenoic acid => H2O + NAD + 6 H+ + Isopimaradienal (rxn36427, EC 1.2.1.5)
- NADPH + 8,11,14-Icosatrienoate => H2O + NADP + 2 H+ + Isopimaradienal (rxn36574, EC 1.2.1.5)
- NADH + 8,11,14-Icosatrienoate => H2O + NAD + 2 H+ + Isopimaradienal (rxn36575, EC 1.2.1.5)
- NADPH + eicosatetraenoate => H2O + NADP + Isopimaradienal (rxn36586, EC 1.2.1.5)
- NADH + eicosatetraenoate => H2O + NAD + Isopimaradienal (rxn36587, EC 1.2.1.5)
- NADPH + 11Z, 13Z-eicosadienoate => H2O + NADP + 4 H+ + Isopimaradienal (rxn36633, EC 1.2.1.5)
- NADH + 11Z, 13Z-eicosadienoate => H2O + NAD + 4 H+ + Isopimaradienal (rxn36634, EC 1.2.1.5)
- NADPH + 11E, 13E-eicosadienoate => H2O + NADP + 4 H+ + Isopimaradienal (rxn36635, EC 1.2.1.5)
- NADH + 11E, 13E-eicosadienoate => H2O + NAD + 4 H+ + Isopimaradienal (rxn36636, EC 1.2.1.5)
- NADPH + (11Z,13E)-eicosadienoate => H2O + NADP + 4 H+ + Isopimaradienal (rxn36637, EC 1.2.1.5)
- NADH + (11Z,13E)-eicosadienoate => H2O + NAD + 4 H+ + Isopimaradienal (rxn36638, EC 1.2.1.5)
- NADPH + (11E,13Z)-eicosadienoate => H2O + NADP + 4 H+ + Isopimaradienal (rxn36639, EC 1.2.1.5)
- NADH + (11E,13Z)-eicosadienoate => H2O + NAD + 4 H+ + Isopimaradienal (rxn36640, EC 1.2.1.5)
- NADPH + O2 + H+ + Isopimaradienol => 2 H2O + NADP + Isopimaradienal (rxn49758)
Consumed in:
- Isopimaradienal => Isopimaric acid (rxn15979)
- NADPH + O2 + Isopimaradienal => H2O + NADP + Isopimaric acid (rxn24994, EC 1.14.13.-)
- NADPH + H+ + Isopimaradienal => NADP + Abietol (rxn36234, EC 1.1.1.71)
- NADH + H+ + Isopimaradienal => NAD + Abietol (rxn36235, EC 1.1.1.71)
- NADPH + H+ + Isopimaradienal => NADP + levopimaradienol (rxn36254, EC 1.1.1.71)
- NADH + H+ + Isopimaradienal => NAD + levopimaradienol (rxn36255, EC 1.1.1.71)
- NADPH + H+ + Isopimaradienal => NADP + neoabietadienol (rxn36270, EC 1.1.1.71)
- NADH + H+ + Isopimaradienal => NAD + neoabietadienol (rxn36271, EC 1.1.1.71)
- NADPH + H+ + Isopimaradienal => NADP + Palustradienol (rxn36282, EC 1.1.1.71)
- NADH + H+ + Isopimaradienal => NAD + Palustradienol (rxn36283, EC 1.1.1.71)
- NADPH + Isopimaradienal => NADP + H+ + dehydroabietadienol (rxn36290, EC 1.1.1.71)
- NADH + Isopimaradienal => NAD + H+ + dehydroabietadienol (rxn36291, EC 1.1.1.71)
- O2 + Isopimaradienal + Reduced flavin <=> H2O + 2 H+ + Isopimaric acid + Flavin (rxn46600)
- H2O + NADP + Isopimaradienal => NADPH + 2 H+ + Isopimaric acid (rxn49760)